Ortholog: (+)-exo-beta-bergamotene synthase
KEGG ortholog K22569
Symbol: AF520
EC: 4.2.3.211

[Reactions catalysed]
trans,trans-Farnesyl diphosphate <=> (+)-exo-beta-Bergamotene + Diphosphate (R13104)

[Pathways]
Biosynthesis of various antibiotics (map00998)
Metabolic pathways (map01100)
Biosynthesis of secondary metabolites (map01110)

[Modules]
Fumagillin biosynthesis, farnesyl-PP => fumagillin (M00969)

[Functional classification]
Enzymes > 4. Lyases > 4.2  Carbon-oxygen lyases > 4.2.3  Acting on phosphates > 4.2.3.211  (+)-exo-beta-bergamotene synthase

[References]
Lin HC et al. Generation of complexity in fungal terpene biosynthesis: discovery of a multifunctional cytochrome P450 in the fumagillin pathway. J Am Chem Soc 136:4426-36 (2014) PMID:24568283
